Organism: Escherichia coli K-12
EC: 1.1.1.-

Function
Energy production and conversion. Specific function unknown.

Reactions catalysed
Pyruvaldehyde + NADPH + Hydrogen Ion <=> Hydroxyacetone + NADP

Enzyme or complex: L-glyceraldehyde 3-phosphate reductase (Uncharacterized protein yghZ, yghZ, UniProt Q46851)